Curated chemical-gene interactions, Comparative Toxicogenomics Database
Organism: Xenopus laevis

The compound binds to protein:
- PGR (PMID 29205417)

Effects on cell and tissue processes:
- the compound inhibits the reaction [Progesterone results in increased oocyte maturation], in Oocytes (PMID 29205417)

Compound: ethylene glycol monohexyl ether (MeSH C052017)
